A biochemical reaction

## Equation
2-Dehydropantoate <=> 3-Methyl-2-oxobutanoic acid + Formaldehyde

## Compounds
* Formaldehyde (C00067, CH2O)
* 3-Methyl-2-oxobutanoic acid (C00141, C5H8O3)
* 2-Dehydropantoate (C00966, C6H10O4)

## Substrate-product pairs
* 3-Methyl-2-oxobutanoic acid / 2-Dehydropantoate (RC00200)
* Formaldehyde / 2-Dehydropantoate (RC00471)

The reaction described above: 2-dehydropantoate formaldehyde-lyase (3-methyl-2-oxobutanoate-forming)
KEGG reaction R01216

## Enzymes
* 3-methyl-2-oxobutanoate hydroxymethyltransferase (EC 2.1.2.11)
* 2-dehydropantoate aldolase (EC 4.1.2.12)

## Cross-references
* RHEA: 23279
